# Round
Organism: Homo sapiens
Source: UniProt tissue, tissue

Members (7):
- AXDND1, CATIP, CBLL2, GTF2A1L, TBC1D21, TXNDC2, TXNDC8